Fibrin complement receptor 3 signaling pathway
Organism: Mus musculus. WikiPathways WP5128.
Classified as: macrophage; inflammatory response pathway; coagulation cascade pathway; microglial cell; classical complement pathway

The blood protein fibrinogen, a key component of the coagulation cascade, has been identified as an early molecular factor triggering inflammation in the brain and periphery (see bibliography). Upon fibrinogen extravasation across leaky vessels (i.e., break down of the blood-brain barrier), fibrinogen is converted by thrombin to insoluble fibrin. Based on published studies, this signaling pathway highlights fibrin as a CD11b/CD18 (complement receptor; CR3) integrin receptor ligand that regulates innate immunity. Fibrin activates central nervous system (CNS) resident microglia and peripheral (bone marrow-derived) macrophages via CR3, leading to intracellular kinase signaling activation including PI3K, AKT1, and RhoA activity that regulates phagocytosis; and NF-κB translocation to the nucleus that transcriptionally regulates proinflammatory cytokines and chemokines that recruit T-cells and macrophages. Canonical LPS-TLR4 activation of innate immune cells and potential mechanisms of CD11b transactivation are shown.


This pathway has been converted from human to mouse from https://www.wikipathways.org/index.php/Pathway:WP4136.

Steps of the pathway:
- [Blood Clotting Cascade] -> Fibrinogen (Fga:Fgb:Fgg complex) (dashed line)
- Fibrinogen (Fga:Fgb:Fgg complex) => Fibrin
- Fibrin => Fibrin Degradation Products (catalysed by Plasmin (Plg))
- Fibrin binds Cd11b (Itgam) (PMID 12899623, 15173886)
- LPS binds MD2 (Ly96) (PMID 19252480, 9851930)
- Plasminogen (Plg) => Plasmin (Plg) (catalysed by tPa (Plat))
- dsRNA -> Tlr3 [macrophage] (PMID 20644576)
- Tlr3 [macrophage] -> Irf3 {P} [macrophage] (dashed line; PMID 20644576)
- Irf3 {P} [macrophage] -> Irf3 {P} [nucleus]
- Irf3 {P} [nucleus] drives transcription or translation of Ifnb1 [nucleus]
- Myd88 [macrophage] -> (Pik3ca, Rapl (Rassf5)) (PMID 20644576)
- Myd88 [macrophage] -> (Irak1, Traf6, Irak4) (dashed line)
- Myd88 [macrophage] -> Myd88 {P at Tyr227} [macrophage] (catalysed by Syk {P} [macrophage]; PMID 20644576)
- (Pik3ca, Rapl (Rassf5)) -> Cd11b (Itgam):Cd18 (Itgb2) complex (PMID 20644576)
- Cd11b (Itgam):Cd18 (Itgb2) complex -> Src [macrophage] (PMID 20639876)
- Cd11b (Itgam):Cd18 (Itgb2) complex -> (Akt1, Rhoa, Pik3ca) (dashed line; PMID 17339406)
- Cd11b (Itgam):Cd18 (Itgb2) complex -> (Ikbkb, Chuk, Ikbkg) (dashed line)
- (Akt1, Rhoa, Pik3ca) -> Cytoskeletal rearrangement [macrophage] (dashed line)
- Cytoskeletal rearrangement [macrophage] -> Phagocytosis [macrophage] (dashed line; PMID 9831565, 11891120)
- (Ikbkb, Chuk, Ikbkg) -> Nfkb1:Rel:Rela complex (dashed line)
- Nfkb1:Rel:Rela complex -> Nfkb1:Rel:Rela complex
- Nfkb1:Rel:Rela complex drives transcription or translation of (Cxcl10, Cxcl3, Ccl2) (PMID 26353940)
- Nfkb1:Rel:Rela complex drives transcription or translation of (Il6, Tnf, Il12b, Nos2) (PMID 26353940)
- (Irak1, Traf6, Irak4) -> Nfkb1:Rel:Rela complex (dashed line)
- Myd88 {P at Tyr227} [macrophage] -> Degradation [macrophage] (catalysed by Cbl-b (Cblb) [macrophage]; PMID 20639876)
- Syk [macrophage] => Syk {P} [macrophage] (catalysed by Src [macrophage])
- TRIF (Ticam1) [macrophage] -> (Pik3ca, Rapl (Rassf5)) (PMID 20644576)
- TRIF (Ticam1) [macrophage] -> TRIF (Ticam1) {P at Tyr375} [macrophage] (catalysed by Syk {P} [macrophage]; PMID 20644576)
- TRIF (Ticam1) [macrophage] -> (Ikbkb, Chuk, Ikbkg) (dashed line)
- TRIF (Ticam1) [macrophage] -> Irf3 {P} [macrophage] (dashed line)
- TRIF (Ticam1) {P at Tyr375} [macrophage] -> Degradation [macrophage] (catalysed by Cbl-b (Cblb) [macrophage]; PMID 20639876)
- Pik3ca [macrophage] -> Akt1 [macrophage] (dashed line)
- Akt1 [macrophage] -> Rhoa [macrophage] (dashed line)

Also drawn, without a connecting line: Irak2 [macrophage]

Gene products (44): Akt1, Il6, Ikbkb, Pik3ca, Plg, Nfkb1, Syk, Rel, Tlr3, Cblb, Myd88, Ifnb1, Rhoa, Irak1, Plat, Cxcl10, Rassf5, Tirap, Traf6, Ticam1, Cd14, Tyrobp, Fcer1g, Cxcl3, Irak4, Ly96, Lbp, Tlr4, Src, Ticam2, Irf3, Itgam, Itgb2, Tnf, Ccl2, Chuk, Ikbkg, Fga, Irak2, Il12b, Nos2, Fgb, Fgg, Rela

Small molecules: LPS, Fibrin

Linked pathways: Blood Clotting Cascade
Diagram labels: Ligand-independent signaling; MyD88-dependent; MyD88-independent; Macrophage; Nucleus
References:
- Poltorak A et al. (1998) Defective LPS signaling in C3H/HeJ and C57BL/10ScCr mice: mutations in Tlr4 gene. Science. PMID 9851930
- Han C et al. (2010) Integrin CD11b negatively regulates TLR-triggered inflammatory responses by activating Syk and promoting degradation of MyD88 and TRIF via Cbl-b. Nat Immunol. PMID 20639876
- Ugarova TP et al. (2003) Sequence gamma 377-395(P2), but not gamma 190-202(P1), is the binding sitefor the alpha MI-domain of integrin alpha M beta 2 in the gamma C-domain of fibrinogen. Biochemistry. PMID 12899623
- Caron E et al. (1998) Identification of two distinct mechanisms of phagocytosis controlled by different Rho GTPases. Science. PMID 9831565
- Stephens L et al. (2002) Roles of PI3Ks in leukocyte chemotaxis and phagocytosis. Curr Opin Cell Biol. PMID 11891120
- Park BS et al. (2009) The structural basis of lipopolysaccharide recognition by the TLR4-MD-2 complex. Nature. PMID 19252480
- Ryu JK et al. (2015) Blood coagulation protein fibrinogen promotes autoimmunity and demyelination via chemokine release and antigen presentation. Nat Commun. PMID 26353940
- Means TK et al. (2010) Integrins limit the Toll. Nat Immunol. PMID 20644576
- Flick MJ et al. (2004) Leukocyte engagement of fibrin(ogen) via the integrin receptor alphaMbeta2/Mac-1 is critical for host inflammatory response in vivo. J Clin Invest. PMID 15173886
- Adams RA et al. (2007) The fibrin-derived gamma377-395 peptide inhibits microglia activation and suppresses relapsing paralysis in central nervous system autoimmune disease. J Exp Med. PMID 17339406